# STRIPAK complex, STRIP2-STRN3 variant
Organism: Homo sapiens
Complex Portal accession: CPX-8601
Also called: Striatin-interacting phosphatase and kinase complex
Assembly: Heterooctamer

Multisubunit protein phosphatase complex which acts as a signaling hub to recruit multiple catalytic and regulatory binding partners Key negative regulator of the Hippo pathway that controls tissue homeostasis and suppresses tumorigenesis. Recruited to auto-activated STK3/4 (Q13188/Q13043) via the adaptor protein SLMAP (Q14BN4) to reverse T-loop phosphorylation of these Hippo kinases, limiting their activation through feedback inhibition. Inositol hexakisphosphate acts to sense the cellular phosphate balance and may regulate phosphatase activity by stabilizing STRIP2, enabling STRIPAK assembly.

Properties: Four striatin molecules form two parallel dimers via their coiled-coil domains, which then interact in an anti-parallel fashion through their N-terminal end to further assemble into a rod-like homotetramer. Each protomer associates with the other three protomers through hydrophobic interactions. STRIP2 forms the central hub of the STRIPAK core complex and interacts with PP2CA, striatin and MOB4. Only one out of four WD40 domains of the STRN3 tetramer appears to be involved in complex formation, the remaining three may be tethered to the STRIPAK core through long, flexible linkers, binding potential regulators and substrates to the catalytic core..

Gene Ontology: FAR/SIN/STRIPAK complex (GO:0090443); regulation of hippo signaling (GO:0035330); phosphoprotein phosphatase activity (GO:0004721)

Components:
- myo-inositol hexakisphosphate (CHEBI:17401), 1 copy
- manganese(2+) (CHEBI:29035), 2 copies
- PPP2R1A (Serine/threonine-protein phosphatase 2A 65 kDa regulatory subunit A alpha isoform, UniProt P30153), 1 copy
- PPP2CA (Serine/threonine-protein phosphatase 2A catalytic subunit alpha isoform, UniProt P67775), 1 copy
- STRN3 (Striatin-3, UniProt Q13033), 4 copies
- STRIP2 (Striatin-interacting protein 2, UniProt Q9ULQ0), 1 copy
- MOB4 (MOB-like protein phocein, UniProt Q9Y3A3), 1 copy

EC: 3.1.3.16
Rhea reactions: RHEA:20629
Evidence: biological system reconstruction evidence based on paralogy evidence used in manual assertion (ECO:0005546)
References: PMID 33633399